Organism: Photobacterium profundum (strain SS9)

Sub-pathway: L-tryptophan from chorismate
Step 2 of 5: Anthranilate phosphoribosyltransferase, gene trpD (PBPRA2488), UniProt Q6LPA6, EC 2.4.2.18
  N-(5-phospho-beta-D-ribosyl)anthranilate + diphosphate = 5-phospho-alpha-D-ribose 1-diphosphate + anthranilate [RHEA:11768]
  Cofactors: Mg(2+)
  Evidence for the pathway: by sequence model
Step 5 of 5: Tryptophan synthase alpha chain, gene trpA (PBPRA2491), UniProt Q6LPA3, EC 4.2.1.20
  (1S,2R)-1-C-(indol-3-yl)glycerol 3-phosphate + L-serine = D-glyceraldehyde 3-phosphate + L-tryptophan + H2O [RHEA:10532]
  Function: The alpha subunit is responsible for the aldol cleavage of indoleglycerol phosphate to indole and glyceraldehyde 3-phosphate.
  Evidence for the pathway: by sequence model
Step 5 of 5: Tryptophan synthase beta chain, gene trpB (PBPRA2490), UniProt Q6LPA4, EC 4.2.1.20
  (1S,2R)-1-C-(indol-3-yl)glycerol 3-phosphate + L-serine = D-glyceraldehyde 3-phosphate + L-tryptophan + H2O [RHEA:10532]
  Cofactors: pyridoxal 5'-phosphate
  Function: The beta subunit is responsible for the synthesis of L-tryptophan from indole and L-serine.
  Evidence for the pathway: by sequence model

Pathway: L-tryptophan biosynthesis (amino-acid biosynthesis) in Photobacterium profundum (strain SS9).
